Ortholog: solute carrier family 25 (mitochondrial glutamate transporter), member 18/22
KEGG ortholog K15107
Symbol: SLC25A18_22, GC

Diseases
Early infantile epileptic encephalopathy (H00606)
Early myoclonic encephalopathy (H01819)

Functional classification
KEGG Orthology (KO) > Brite Hierarchies > Protein families: signaling and cellular processes > Transporters
Transporters > Solute carrier family (SLC) > SLC25: Mitochondrial carrier

Genes in model organisms
Homo sapiens (human): SLC25A22, SLC25A18
Mus musculus (house mouse): Slc25a22, Slc25a18
Drosophila melanogaster (fruit fly): GC2, GC1
Caenorhabditis elegans (nematode): slc-25A18.1, slc-25A18.2
Rattus norvegicus (rat): Slc25a22, Slc25a18
Danio rerio (zebrafish): slc25a22b, slc25a55a, slc25a55b, slc25a18, slc25a22a

Cross-references
GO: 0005313
TC: 2.A.29.14.3

References
Fiermonte G et al. Identification of the mitochondrial glutamate transporter. Bacterial expression, reconstitution, functional characterization, and tissue distribution of two human isoforms. J Biol Chem 277:19289-94 (2002) doi:10.1074/jbc.M201572200
